Relations of Homo sapiens RIOX2 in HumanCyc, through Pathway Commons
These relations were computed from reaction records, so a cited paper may support only one of the underlying steps.

RIOX2 catalyses a step that follows the step catalysed by ABAT [PMID 23103944]; D2HGDH [PMID 15070399, 23103944]; GOT1 [PMID 7460273, 23103944, 27827456]; GOT1L1 [PMID 23103944]; GPT [PMID 1931970, 23103944]; GPT2 [PMID 11863375, 23103944]; IDH1 [PMID 15173171, 23103944]; IDH2 [PMID 11969, 23103944]; L2HGDH [PMID 23103944]; PHPT1 [PMID 10687958, 17200567, 23103944]; PSAT1 [PMID 12633500, 23103944].
RIOX2 controls consumption of 2-oxoglutarate(2-) [PMID 16603237, 16603238, 16732292, 16732293, 16738407, 19502796 and 13 more].
RIOX2 controls production of (3S)-3-hydroxy-L-histidine residue [PMID 23103944]; succinate(2-) [PMID 16603237, 16603238, 16732292, 16732293, 16738407, 19502796 and 13 more].